Organism: Leptospira biflexa serovar Patoc (strain Patoc 1 / Ames)

Member: 7-cyano-7-deazaguanine synthase, gene queC (LBF_0170), UniProt B0S9S9, EC 6.3.4.20
  7-carboxy-7-carbaguanine + NH4(+) + 2 ATP => 7-cyano-7-carbaguanine + 2 AMP + 2 diphosphate + 2 H(+) [RHEA:27982]
  7-carboxy-7-carbaguanine + ATP + H(+) => 7-carboxyadenylyl-7-carbaguanine + diphosphate [RHEA:85175]
  7-carboxyadenylyl-7-carbaguanine + NH4(+) => 7-amido-7-carbaguanine + AMP + 2 H(+) [RHEA:85179]
  7-amido-7-carbaguanine + ATP => 7-iminomethyladenylyl-7-carbaguanine + diphosphate [RHEA:85183]
  7-iminomethyladenylyl-7-carbaguanine => 7-cyano-7-carbaguanine + AMP + H(+) [RHEA:85187]
  Cofactors: Zn(2+)
  Evidence for the pathway: by sequence model

Pathway: 7-cyano-7-deazaguanine biosynthesis (purine metabolism) in Leptospira biflexa serovar Patoc (strain Patoc 1 / Ames).
